Complex: C9orf72-SMCR8 complex
Organism: Mus musculus
Complex Portal accession: CPX-3962
Also called: C9orf72 complex

Potential GDP-GTP exchange factor (GEF) for Rab GTPases and may therefore regulate vesicular trafficking. May act as a negative regulator of autoimmunity, through negative regulation of lysosomal exocytosis. May also function in the autolysosomal pathway through interactions with the autophagy initiation complex (CPX-380).

Properties: May associate with additional autosomal proteins such as ATG101 (Q9D8Z6).

Gene Ontology: guanyl-nucleotide exchange factor complex (GO:0032045); cytoplasm (GO:0005737); guanyl-nucleotide exchange factor activity (GO:0005085); regulation of autophagy (GO:0010506); negative regulation of exocytosis (GO:0045920); negative regulation of immune response (GO:0050777)

Components:
1. Wdr41 (WD repeat-containing protein 41, UniProt Q3UDP0)
2. Smcr8 (Guanine nucleotide exchange protein SMCR8, UniProt Q3UMB5)
3. C9orf72 (Guanine nucleotide exchange factor C9orf72 homolog, UniProt Q6DFW0-1)

Evidence: biological system reconstruction evidence based on orthology evidence used in manual assertion (ECO:0005544)